L-proline biosynthesis in Oenococcus oeni (strain ATCC BAA-331 / PSU-1)

Class: Amino-acid biosynthesis

Sub-pathway: L-glutamate 5-semialdehyde from L-glutamate
Step 1 of 2: Glutamate 5-kinase, gene proB (OEOE_0947), UniProt Q04FB3, EC 2.7.2.11
  L-glutamate + ATP = L-glutamyl 5-phosphate + ADP [RHEA:14877]
  Location: Cytoplasm
  Evidence for the pathway: by sequence model
Step 2 of 2: Gamma-glutamyl phosphate reductase, gene proA (OEOE_0948), UniProt Q04FB2, EC 1.2.1.41
  L-glutamate 5-semialdehyde + phosphate + NADP(+) = L-glutamyl 5-phosphate + NADPH + H(+) [RHEA:19541]
  Location: Cytoplasm
  Function: Catalyzes the NADPH-dependent reduction of L-glutamate 5-phosphate into L-glutamate 5-semialdehyde and phosphate. The product spontaneously undergoes cyclization to form 1-pyrroline-5-carboxylate.
  Evidence for the pathway: by sequence model
